Agmatine
organism not stated, Comparative Toxicogenomics Database, MeSH D000376

Interactions in context:
- Agmatine results in decreased activity of [GRIN2A protein binds to GRIN1 protein] (PMID 15982768)
- Agmatine results in decreased activity of [GRIN2B protein binds to GRIN1 protein] (PMID 15982768)
- Agmatine results in decreased activity of [GRIN2C protein binds to GRIN1 protein] (PMID 15982768)
- Agmatine results in decreased activity of [GRIN2D protein binds to GRIN1 protein] (PMID 15982768)

Effects on cell and tissue processes:
- Agmatine results in increased negative regulation of NMDA glutamate receptor activity, in Hippocampus, Neurons (PMID 15982768)
